Pathway: polypeptide chain elongation
Organism: Coprothermobacter proteolyticus (strain ATCC 35245 / DSM 5265 / OCM 4 / BT)

Class: Protein biosynthesis

Member: Elongation factor P, gene efp (COPRO5265_0774), UniProt B5Y8M4
  Location: Cytoplasm
  Function: Involved in peptide bond synthesis. Stimulates efficient translation and peptide-bond synthesis on native or reconstituted 70S ribosomes in vitro. Probably functions indirectly by altering the affinity of the ribosome for aminoacyl-tRNA, thus increasing their reactivity as acceptors for peptidyl transferase.
  Evidence for the pathway: by sequence model
